Target: ADCY6
Organism: Homo sapiens
Identifier: O43306
Protein name: Adenylate cyclase type 6

Regulation collected from pathway and interaction resources:
- GNAI1 (Guanine nucleotide-binding protein G(i) subunit alpha-1) inhibits ADCY6 [KEGG-MEDICUS, SIGNOR, TCRcuration, Wang; PMID 8119955, 11376933, 15539636, 16460834, 23109003, 7935349]
- GNAI2 (Guanine nucleotide-binding protein G(i) subunit alpha-2) inhibits ADCY6 [KEGG-MEDICUS, SIGNOR, TCRcuration, Wang; PMID 8119955, 11376933, 15539636, 16460834, 23109003, 7935349]
- GNAI3 (Guanine nucleotide-binding protein G(i) subunit alpha-3) inhibits ADCY6 [KEGG-MEDICUS, SIGNOR, TCRcuration, Wang; PMID 8119955, 11376933, 15539636, 16460834, 23109003, 7935349]
- GNAS (Neuroendocrine secretory protein 55) activates ADCY6 [ACSN, HPRD, KEGG, KEGG-MEDICUS, Wang; PMID 21406690, 9228084]
- GNAS (Protein ALEX) activates ADCY6 [ACSN, HPRD, KEGG, KEGG-MEDICUS, Wang; PMID 21406690, 9228084]
- GNAS (Guanine nucleotide-binding protein G(s) subunit alpha isoforms short) activates ADCY6 [ACSN, HPRD, KEGG, KEGG-MEDICUS, Wang; PMID 21406690, 9228084]
- GNAS (Guanine nucleotide-binding protein G(s) subunit alpha isoforms XLas) activates ADCY6 [ACSN, HPRD, KEGG, KEGG-MEDICUS, Wang; PMID 21406690, 9228084]
- ADGRV1 (Adhesion G protein-coupled receptor V1) inhibits ADCY6 [SPIKE; PMID 17567809]
- GNB1+GNG2 complex inhibits ADCY6 [SIGNOR; PMID 9707174]
- RAF1 (RAF proto-oncogene serine/threonine-protein kinase) acts on ADCY6 [HPRD, PhosphoPoint, iPTMnet; PMID 15470083]
- Signalling regulators without a cited paper, each activates ADCY6: EDN1, EDNRA, GNAL, PRKCE [Wang]; PRELID3B [KEGG]
- Signalling regulators without a cited paper, each inhibits ADCY6: GNAO1 [KEGG-MEDICUS, Wang]; GNAZ [Wang]
- hsa-miR-182-5p targets the mRNA of ADCY6 [miRTarBase, miRecords; PMID 17597072, 20656788]
- hsa-miR-96 targets the mRNA of ADCY6 [miRTarBase, miRecords; PMID 17597072]
- Binding partners, no direction known: ATXN1 [HPRD, SPIKE; PMID 16713569]; CHRNA7 [HPRD, SPIKE; PMID 12748066, 16713569]

Intercellular roles and location: cell surface, cell surface enzyme, intracellular, plasma membrane, receptor, transmembrane
SignaLink pathways: T-cell receptor